Curated chemical-gene interactions, Comparative Toxicogenomics Database (part 2 of 2)
Organism: Gallus gallus

- [the compound co-treated with Copper Sulfate] results in increased apoptotic process, in Leg (PMID 29778937)
- [the compound co-treated with Copper Sulfate] results in increased apoptotic process, in Brain (PMID 32678762)
- the compound promotes the reaction [Copper Sulfate results in increased apoptotic process], in Thymus Gland (PMID 30543957)
- the compound results in increased apoptotic process, in Liver (PMID 29569195)
- the compound results in increased apoptotic process, in Testis (PMID 29762750)
- the compound results in increased apoptotic process, in Jejunum (PMID 29705899)
- the compound results in increased apoptotic process, in Wings, Animal (PMID 29778937)
- the compound results in increased apoptotic process, in Leg (PMID 29778937)
- the compound results in increased apoptotic process, in Thymus Gland (PMID 30543957)
- the compound results in increased apoptotic process, in Kidney (PMID 30516227)
- the compound results in increased apoptotic process, in Hepatocytes, Cells, Cultured (PMID 31442540)
- the compound results in increased apoptotic process, in Brain (PMID 32678762)
- Copper Sulfate promotes the reaction [the compound results in increased apoptotic process], in Thymus Gland (PMID 30543957)
- the compound results in decreased ATP hydrolysis activity, in Kidney, Mitochondria (PMID 30516227)
- [the compound co-treated with Copper Sulfate] results in increased autolysosome, in Thymus Gland (PMID 30543957)
- the compound results in increased autolysosome, in Jejunum (PMID 29705899)
- the compound results in increased autophagosome, in Jejunum (PMID 29705899)
- the compound results in increased autophagosome assembly, in Embryo, Nonmammalian, Hepatocytes, Cells, Cultured (PMID 35051378)
- the compound results in increased autophagosome organization, in Testis (PMID 29762750)
- [the compound co-treated with Copper Sulfate] results in increased autophagy (PMID 29778937)
- the compound results in increased autophagy, in Myeloid Progenitor Cells, Cell Line, Transformed (PMID 17617453)
- the compound results in increased autophagy (PMID 29778937)
- the compound results in increased autophagy, in Embryo, Nonmammalian, Hepatocytes, Cells, Cultured, Endoplasmic Reticulum (PMID 35051378)
- Acetylcysteine affects the reaction [the compound affects cellular metabolic process], in Hepatocytes, Cells, Cultured (PMID 31442540)
- the compound affects cellular metabolic process, in Hepatocytes, Cells, Cultured (PMID 31442540)
- the compound results in increased cellular response to DNA damage stimulus, in Brain Stem (PMID 29054015)
- the compound results in increased cGAS/STING signaling pathway, in Embryo, Nonmammalian, Liver, Hepatocytes, Cells, Cultured (PMID 39477583)
- [the compound results in increased cGAS/STING signaling pathway] which results in increased positive regulation of inflammatory response, in Embryo, Nonmammalian, Liver, Hepatocytes, Cells, Cultured (PMID 39477583)
- [the compound co-treated with Copper Sulfate] results in increased cholesterol biosynthetic process, in Heart (PMID 29035754)
- the compound results in increased cholesterol biosynthetic process, in Heart (PMID 29035754)
- [the compound co-treated with Copper Sulfate] results in increased creatine kinase activity, in Heart (PMID 29035754)
- the compound results in increased creatine kinase activity, in Heart (PMID 29035754)
- the compound results in increased creatine kinase activity, in Heart, Myocardium, Serum (PMID 28728119)
- the compound affects creatinine metabolic process, in Serum (PMID 30516227)
- the compound affects cytokine production, in Duodenum (PMID 28620729)
- the compound affects cytokine production, in Ileum (PMID 28620729)
- the compound affects cytokine production, in Cecum (PMID 28620729)
- the compound affects cytokine production, in Rectum (PMID 28620729)
- the compound affects cytokine production, in Jejunum (PMID 28620729)
- [the compound affects cytokine production] which results in decreased expression of IL8L2 mRNA, in Jejunum (PMID 28620729)
- [the compound affects cytokine production] which results in increased expression of IL8L2 mRNA, in Duodenum (PMID 28620729)
- [the compound affects cytokine production] which results in increased expression of IL8L2 mRNA, in Ileum (PMID 28620729)
- [the compound affects cytokine production] which results in increased expression of IL8L2 mRNA, in Cecum (PMID 28620729)
- [the compound affects cytokine production] which results in increased expression of IL8L2 mRNA, in Rectum (PMID 28620729)
- the compound results in decreased endoplasmic reticulum organization, in Embryo, Nonmammalian, Hepatocytes, Cells, Cultured, Endoplasmic Reticulum (PMID 35051378)
- [the compound co-treated with Copper Sulfate] results in increased glial cell proliferation, in Brain, Neuroglia (PMID 32678762)
- the compound results in increased glial cell proliferation, in Brain, Neuroglia (PMID 32678762)
- [Acetylcysteine co-treated with the compound] results in increased glutathione biosynthetic process, in Hepatocytes, Cells, Cultured (PMID 31442540)
- the compound affects glutathione biosynthetic process, in Liver (PMID 29569195)
- [the compound co-treated with Copper Sulfate] affects glutathione biosynthetic process, in Liver (PMID 29569195)
- [the compound co-treated with Copper Sulfate] results in decreased glutathione biosynthetic process, in Cerebrum (PMID 29054015)
- [the compound co-treated with Copper Sulfate] results in decreased glutathione biosynthetic process, in Cerebellum (PMID 29054015)
- [the compound co-treated with Copper Sulfate] results in decreased glutathione biosynthetic process, in Brain Stem (PMID 29054015)
- [the compound co-treated with Copper Sulfate] results in decreased glutathione biosynthetic process, in Muscle, Skeletal (PMID 30096535)
- [the compound co-treated with Copper Sulfate] results in decreased glutathione biosynthetic process, in Thymus Gland (PMID 30543957)
- the compound promotes the reaction [Copper Sulfate results in decreased glutathione biosynthetic process], in Heart (PMID 29035754)
- the compound results in decreased glutathione biosynthetic process, in Cerebrum (PMID 29054015)
- the compound results in decreased glutathione biosynthetic process, in Cerebellum (PMID 29054015)
- the compound results in decreased glutathione biosynthetic process, in Brain Stem (PMID 29054015)
- the compound results in decreased glutathione biosynthetic process, in Heart (PMID 29035754)
- the compound results in decreased glutathione biosynthetic process, in Muscle, Skeletal (PMID 30096535)
- the compound results in decreased glutathione biosynthetic process, in Thymus Gland (PMID 30543957)
- the compound results in increased glutathione biosynthetic process, in Hepatocytes, Cells, Cultured (PMID 31442540)
- 3-methyladenine promotes the reaction [[the compound affects glutathione metabolic process] which results in increased abundance of Glutathione], in Embryo, Nonmammalian, Hepatocytes, Cells, Cultured, Intracellular Space (PMID 35051378)
- 3-methyladenine promotes the reaction [[the compound affects glutathione metabolic process] which results in increased abundance of Glutathione Disulfide], in Embryo, Nonmammalian, Hepatocytes, Cells, Cultured, Intracellular Space (PMID 35051378)
- the compound affects glutathione metabolic process, in Spleen (PMID 28454103)
- the compound affects glutathione metabolic process, in Thymus Gland (PMID 28454103)
- the compound affects glutathione metabolic process, in Bursa of Fabricius (PMID 28454103)
- the compound affects glutathione metabolic process, in Rectum (PMID 31473897)
- the compound affects glutathione metabolic process, in Embryo, Nonmammalian, Hepatocytes, Cells, Cultured, Intracellular Space (PMID 35051378)
- [the compound affects glutathione metabolic process] which results in decreased abundance of Glutathione, in Spleen (PMID 28454103)
- [the compound affects glutathione metabolic process] which results in decreased abundance of Glutathione, in Thymus Gland (PMID 28454103)
- [the compound affects glutathione metabolic process] which results in decreased abundance of Glutathione, in Bursa of Fabricius (PMID 28454103)
- [the compound affects glutathione metabolic process] which results in decreased abundance of Glutathione, in Rectum (PMID 31473897)
- [the compound affects glutathione metabolic process] which results in increased abundance of Glutathione, in Embryo, Nonmammalian, Hepatocytes, Cells, Cultured, Intracellular Space (PMID 35051378)
- [the compound affects glutathione metabolic process] which results in increased abundance of Glutathione Disulfide, in Embryo, Nonmammalian, Hepatocytes, Cells, Cultured, Intracellular Space (PMID 35051378)
- the compound affects the reaction [[Copper Sulfate affects glutathione metabolic process] which affects the abundance of Glutathione], in Rectum (PMID 31473897)
- [the compound co-treated with Copper Sulfate] affects glutathione metabolic process, in Rectum (PMID 31473897)
- [[the compound co-treated with Copper Sulfate] affects glutathione metabolic process] which affects the abundance of Glutathione, in Rectum (PMID 31473897)
- Sirolimus promotes the reaction [[the compound affects glutathione metabolic process] which results in increased abundance of Glutathione], in Embryo, Nonmammalian, Hepatocytes, Cells, Cultured, Intracellular Space (PMID 35051378)
- Sirolimus promotes the reaction [[the compound affects glutathione metabolic process] which results in increased abundance of Glutathione Disulfide], in Embryo, Nonmammalian, Hepatocytes, Cells, Cultured, Intracellular Space (PMID 35051378)
- the compound affects glutathione peroxidase activity, in Jejunum (PMID 29705531)
- [the compound co-treated with Copper Sulfate] affects glutathione peroxidase activity, in Duodenum (PMID 29705531)
- [the compound co-treated with Copper Sulfate] affects glutathione peroxidase activity, in Jejunum (PMID 29705531)
- [the compound co-treated with Copper Sulfate] affects glutathione peroxidase activity, in Ileum (PMID 29705531)
- [the compound co-treated with Copper Sulfate] results in decreased glutathione peroxidase activity, in Cerebrum (PMID 29054015)
- [the compound co-treated with Copper Sulfate] results in decreased glutathione peroxidase activity, in Cerebellum (PMID 29054015)
- [the compound co-treated with Copper Sulfate] results in decreased glutathione peroxidase activity, in Brain Stem (PMID 29054015)
- [the compound co-treated with Copper Sulfate] results in decreased glutathione peroxidase activity, in Heart (PMID 29035754)
- [the compound co-treated with Copper Sulfate] results in decreased glutathione peroxidase activity, in Liver (PMID 29569195)
- [the compound co-treated with Copper Sulfate] results in decreased glutathione peroxidase activity, in Wings, Animal (PMID 29778937)
- [the compound co-treated with Copper Sulfate] results in decreased glutathione peroxidase activity, in Leg (PMID 29778937)
- [the compound co-treated with Copper Sulfate] results in decreased glutathione peroxidase activity, in Rectum (PMID 31473897)
- the compound promotes the reaction [Copper Sulfate results in decreased glutathione peroxidase activity], in Rectum (PMID 31473897)
- the compound results in decreased glutathione peroxidase activity, in Liver (PMID 29569195)
- the compound results in decreased glutathione peroxidase activity, in Kidney (PMID 30516227)
- the compound results in decreased glutathione peroxidase activity, in Cerebrum (PMID 29054015)
- the compound results in decreased glutathione peroxidase activity, in Cerebellum (PMID 29054015)
- the compound results in decreased glutathione peroxidase activity, in Brain Stem (PMID 29054015)
- the compound results in decreased glutathione peroxidase activity, in Heart (PMID 29035754)
- the compound results in decreased glutathione peroxidase activity, in Duodenum (PMID 29705531)
- the compound results in decreased glutathione peroxidase activity, in Ileum (PMID 29705531)
- the compound results in decreased glutathione peroxidase activity, in Wings, Animal (PMID 29778937)
- the compound results in decreased glutathione peroxidase activity, in Leg (PMID 29778937)
- the compound results in decreased glutathione peroxidase activity, in Rectum (PMID 31473897)
- Copper Sulfate promotes the reaction [the compound results in decreased glutathione peroxidase activity], in Rectum (PMID 31473897)
- [the compound co-treated with Copper Sulfate] results in increased inflammatory response, in Brain (PMID 32678762)
- the compound results in increased inflammatory response, in Rectum (PMID 31473897)
- the compound results in increased inflammatory response, in Brain (PMID 32678762)
- the compound affects interleukin-6 production, in Duodenum (PMID 28620729)
- the compound affects interleukin-6 production, in Jejunum (PMID 28620729)
- the compound affects interleukin-6 production, in Ileum (PMID 28620729)
- the compound affects interleukin-6 production, in Cecum (PMID 28620729)
- the compound affects interleukin-6 production, in Rectum (PMID 28620729)
- [the compound affects interleukin-6 production] which results in decreased expression of IL6 mRNA, in Jejunum (PMID 28620729)
- [the compound affects interleukin-6 production] which results in increased expression of IL6 mRNA, in Duodenum (PMID 28620729)
- [the compound affects interleukin-6 production] which results in increased expression of IL6 mRNA, in Ileum (PMID 28620729)
- [the compound affects interleukin-6 production] which results in increased expression of IL6 mRNA, in Cecum (PMID 28620729)
- [the compound affects interleukin-6 production] which results in increased expression of IL6 mRNA, in Rectum (PMID 28620729)
- Acetylcysteine inhibits the reaction [the compound results in increased lactate dehydrogenase activity], in Embryo, Nonmammalian, Hepatocytes, Cells, Cultured (PMID 35051378)
- [the compound co-treated with Copper Sulfate] results in increased lactate dehydrogenase activity, in Heart (PMID 29035754)
- the compound results in increased lactate dehydrogenase activity, in Heart (PMID 29035754)
- the compound results in increased lactate dehydrogenase activity, in Heart, Myocardium, Serum (PMID 28728119)
- the compound results in increased lactate dehydrogenase activity, in Embryo, Nonmammalian, Hepatocytes, Cells, Cultured (PMID 35051378)
- Sirolimus inhibits the reaction [the compound results in increased lactate dehydrogenase activity], in Embryo, Nonmammalian, Hepatocytes, Cells, Cultured (PMID 35051378)
- Acetylcysteine inhibits the reaction [the compound results in increased L-aspartate:2-oxoglutarate aminotransferase activity], in Embryo, Nonmammalian, Hepatocytes, Cells, Cultured (PMID 35051378)
- [the compound co-treated with Copper Sulfate] results in increased L-aspartate:2-oxoglutarate aminotransferase activity, in Heart (PMID 29035754)
- the compound results in increased L-aspartate:2-oxoglutarate aminotransferase activity, in Heart (PMID 29035754)
- the compound results in increased L-aspartate:2-oxoglutarate aminotransferase activity, in Heart, Myocardium, Serum (PMID 28728119)
- the compound results in increased L-aspartate:2-oxoglutarate aminotransferase activity, in Embryo, Nonmammalian, Hepatocytes, Cells, Cultured (PMID 35051378)
- Sirolimus inhibits the reaction [the compound results in increased L-aspartate:2-oxoglutarate aminotransferase activity], in Embryo, Nonmammalian, Hepatocytes, Cells, Cultured (PMID 35051378)
- the compound results in increased leukocyte migration involved in inflammatory response, in Testis (PMID 29288301)
- Acetylcysteine inhibits the reaction [[the compound results in increased lipid catabolic process] which results in increased abundance of Malondialdehyde], in Hepatocytes, Cells, Cultured (PMID 31442540)
- the compound affects lipid catabolic process, in Rectum (PMID 31473897)
- the compound affects lipid catabolic process, in Embryo, Nonmammalian, Hepatocytes, Cells, Cultured, Intracellular Space (PMID 35051378)
- [the compound affects lipid catabolic process] which results in increased abundance of Malondialdehyde, in Rectum (PMID 31473897)
- [the compound affects lipid catabolic process] which results in increased abundance of Malondialdehyde, in Embryo, Nonmammalian, Hepatocytes, Cells, Cultured, Intracellular Space (PMID 35051378)
- [the compound co-treated with Copper Sulfate] affects lipid catabolic process, in Rectum (PMID 31473897)
- [[the compound co-treated with Copper Sulfate] affects lipid catabolic process] which results in increased abundance of Malondialdehyde, in Rectum (PMID 31473897)
- [the compound co-treated with Copper Sulfate] results in increased lipid catabolic process, in Liver (PMID 29569195)
- [the compound co-treated with Copper Sulfate] results in increased lipid catabolic process, in Duodenum (PMID 29705531)
- [the compound co-treated with Copper Sulfate] results in increased lipid catabolic process, in Jejunum (PMID 29705531)
- [the compound co-treated with Copper Sulfate] results in increased lipid catabolic process, in Ileum (PMID 29705531)
- [the compound co-treated with Copper Sulfate] results in increased lipid catabolic process, in Wings, Animal (PMID 29778937)
- [the compound co-treated with Copper Sulfate] results in increased lipid catabolic process, in Leg (PMID 29778937)
- [the compound co-treated with Copper Sulfate] results in increased lipid catabolic process, in Thymus Gland (PMID 30543957)
- the compound promotes the reaction [Copper Sulfate results in increased lipid catabolic process], in Heart (PMID 29035754)
- the compound results in increased lipid catabolic process, in Liver (PMID 29569195)
- the compound results in increased lipid catabolic process, in Kidney (PMID 30516227)
- the compound results in increased lipid catabolic process, in Testis (PMID 29762750)
- the compound results in increased lipid catabolic process, in Cerebrum (PMID 29054015)
- the compound results in increased lipid catabolic process, in Cerebellum (PMID 29054015)
- the compound results in increased lipid catabolic process, in Brain Stem (PMID 29054015)
- the compound results in increased lipid catabolic process, in Heart (PMID 29035754)
- the compound results in increased lipid catabolic process, in Duodenum (PMID 29705531)
- the compound results in increased lipid catabolic process, in Jejunum (PMID 29705531)
- the compound results in increased lipid catabolic process, in Ileum (PMID 29705531)
- the compound results in increased lipid catabolic process, in Wings, Animal (PMID 29778937)
- the compound results in increased lipid catabolic process, in Leg (PMID 29778937)
- the compound results in increased lipid catabolic process, in Thymus Gland (PMID 30543957)
- the compound results in increased lipid catabolic process, in Hepatocytes, Cells, Cultured (PMID 31442540)
- [the compound results in increased lipid catabolic process] which results in increased abundance of Malondialdehyde, in Hepatocytes, Cells, Cultured (PMID 31442540)
- [Copper Sulfate co-treated with the compound] results in increased lipid catabolic process, in Cerebrum (PMID 29054015)
- [Copper Sulfate co-treated with the compound] results in increased lipid catabolic process, in Cerebellum (PMID 29054015)
- [Copper Sulfate co-treated with the compound] results in increased lipid catabolic process, in Brain Stem (PMID 29054015)
- Sirolimus inhibits the reaction [[the compound affects lipid catabolic process] which results in increased abundance of Malondialdehyde], in Embryo, Nonmammalian, Hepatocytes, Cells, Cultured, Intracellular Space (PMID 35051378)
- the compound results in increased lipid oxidation, in Heart (PMID 28054265)
- the compound results in increased lipid oxidation, in Spleen (PMID 28454103)
- the compound results in increased lipid oxidation, in Thymus Gland (PMID 28454103)
- the compound results in increased lipid oxidation, in Bursa of Fabricius (PMID 28454103)
- the compound results in increased lipid oxidation, in Muscle, Skeletal (PMID 28755286)
- [the compound results in increased lipid oxidation] which results in increased abundance of Malondialdehyde, in Heart (PMID 28054265)
- [the compound results in increased lipid oxidation] which results in increased abundance of Malondialdehyde, in Spleen (PMID 28454103)
- [the compound results in increased lipid oxidation] which results in increased abundance of Malondialdehyde, in Thymus Gland (PMID 28454103)
- [the compound results in increased lipid oxidation] which results in increased abundance of Malondialdehyde, in Bursa of Fabricius (PMID 28454103)
- [the compound results in increased lipid oxidation] which results in increased abundance of Malondialdehyde, in Muscle, Skeletal (PMID 28755286)
- the compound results in increased lymphocyte chemotaxis, in Myocardium (PMID 28054265)
- [the compound co-treated with Copper Sulfate] results in decreased mitochondrion organization (PMID 29778937)
- [the compound co-treated with Copper Sulfate] results in decreased mitochondrion organization, in Thymus Gland (PMID 30543957)
- the compound results in decreased mitochondrion organization, in Testis (PMID 29762750)
- the compound results in decreased mitochondrion organization, in Jejunum (PMID 29705899)
- the compound results in decreased mitochondrion organization (PMID 29778937)
- the compound results in decreased mitochondrion organization, in Thymus Gland (PMID 30543957)
- the compound results in decreased mitochondrion organization, in Kidney (PMID 30516227)
- the compound results in decreased mitochondrion organization, in Embryo, Nonmammalian, Hepatocytes, Cells, Cultured, Mitochondria (PMID 35051378)
- [the compound results in increased negative regulation of mitotic cell cycle] which results in increased mitotic G1 phase, in Hepatocytes, Cells, Cultured (PMID 31442540)
- the compound results in increased negative regulation of mitotic cell cycle, in Hepatocytes, Cells, Cultured (PMID 31442540)
- the compound results in decreased nuclear membrane organization, in Kidney (PMID 30516227)
- the compound results in decreased positive regulation of glutathione peroxidase activity, in Heart (PMID 28054265)
- the compound results in decreased positive regulation of glutathione peroxidase activity, in Muscle, Skeletal (PMID 28755286)
- the compound results in increased positive regulation of glutathione peroxidase activity, in Spleen (PMID 28454103)
- the compound results in increased positive regulation of glutathione peroxidase activity, in Thymus Gland (PMID 28454103)
- the compound results in increased positive regulation of glutathione peroxidase activity, in Bursa of Fabricius (PMID 28454103)
- the compound results in increased positive regulation of inflammatory response, in Spleen (PMID 28454103)
- the compound results in increased positive regulation of inflammatory response, in Thymus Gland (PMID 28454103)
- the compound results in increased positive regulation of inflammatory response, in Bursa of Fabricius (PMID 28454103)
- the compound results in increased positive regulation of innate immune response, in Liver (PMID 39218134)
- the compound results in increased positive regulation of macrophage chemotaxis, in Myocardium (PMID 28054265)
- the compound results in decreased positive regulation of reactive oxygen species metabolic process, in Heart (PMID 28054265)
- [the compound results in decreased positive regulation of reactive oxygen species metabolic process] which results in decreased metabolism of Hydroxyl Radical, in Heart (PMID 28054265)
- Acetylcysteine inhibits the reaction [the compound results in increased protein lipidation], in Embryo, Nonmammalian, Hepatocytes, Cells, Cultured (PMID 35051378)
- the compound results in increased protein lipidation, in Embryo, Nonmammalian, Hepatocytes, Cells, Cultured (PMID 35051378)
- Acetylcysteine inhibits the reaction [the compound results in increased protein oxidation], in Hepatocytes, Cells, Cultured (PMID 31442540)
- the compound results in increased protein oxidation, in Hepatocytes, Cells, Cultured (PMID 31442540)
- Acetylcysteine inhibits the reaction [the compound results in increased reactive oxygen species biosynthetic process], in Hepatocytes, Cells, Cultured (PMID 31442540)
- the compound results in increased reactive oxygen species biosynthetic process, in Hepatocytes, Cells, Cultured (PMID 31442540)
- 3-methyladenine inhibits the reaction [[the compound affects reactive oxygen species metabolic process] which results in increased abundance of Reactive Oxygen Species], in Embryo, Nonmammalian, Hepatocytes, Cells, Cultured, Intracellular Space (PMID 35051378)
- the compound affects reactive oxygen species metabolic process, in Spleen (PMID 28454103)
- the compound affects reactive oxygen species metabolic process, in Thymus Gland (PMID 28454103)
- the compound affects reactive oxygen species metabolic process, in Bursa of Fabricius (PMID 28454103)
- the compound affects reactive oxygen species metabolic process, in Muscle, Skeletal (PMID 28755286)
- the compound affects reactive oxygen species metabolic process, in Embryo, Nonmammalian, Hepatocytes, Cells, Cultured, Intracellular Space (PMID 35051378)
- [the compound affects reactive oxygen species metabolic process] which results in decreased degradation of Hydroxyl Radical, in Spleen (PMID 28454103)
- [the compound affects reactive oxygen species metabolic process] which results in decreased degradation of Hydroxyl Radical, in Thymus Gland (PMID 28454103)
- [the compound affects reactive oxygen species metabolic process] which results in decreased degradation of Hydroxyl Radical, in Bursa of Fabricius (PMID 28454103)
- [the compound affects reactive oxygen species metabolic process] which results in decreased degradation of Hydroxyl Radical, in Muscle, Skeletal (PMID 28755286)
- [the compound affects reactive oxygen species metabolic process] which results in increased abundance of Reactive Oxygen Species, in Embryo, Nonmammalian, Hepatocytes, Cells, Cultured, Intracellular Space (PMID 35051378)
- Sirolimus inhibits the reaction [[the compound affects reactive oxygen species metabolic process] which results in increased abundance of Reactive Oxygen Species], in Embryo, Nonmammalian, Hepatocytes, Cells, Cultured, Intracellular Space (PMID 35051378)
- Acetylcysteine affects the reaction [the compound affects superoxide dismutase activity], in Hepatocytes, Cells, Cultured (PMID 31442540)
- the compound affects superoxide dismutase activity, in Liver (PMID 29569195)
- the compound affects superoxide dismutase activity, in Hepatocytes, Cells, Cultured (PMID 31442540)
- [the compound co-treated with Copper Sulfate] affects superoxide dismutase activity, in Liver (PMID 29569195)
- [the compound co-treated with Copper Sulfate] results in decreased superoxide dismutase activity, in Cerebrum (PMID 29054015)
- [the compound co-treated with Copper Sulfate] results in decreased superoxide dismutase activity, in Cerebellum (PMID 29054015)
- [the compound co-treated with Copper Sulfate] results in decreased superoxide dismutase activity, in Brain Stem (PMID 29054015)
- [the compound co-treated with Copper Sulfate] results in decreased superoxide dismutase activity, in Muscle, Skeletal (PMID 30096535)
- [the compound co-treated with Copper Sulfate] results in decreased superoxide dismutase activity, in Thymus Gland (PMID 30543957)
- [the compound co-treated with Copper Sulfate] results in decreased superoxide dismutase activity, in Rectum (PMID 31473897)
- the compound promotes the reaction [Copper Sulfate results in decreased superoxide dismutase activity], in Heart (PMID 29035754)
- the compound promotes the reaction [Copper Sulfate results in decreased superoxide dismutase activity], in Rectum (PMID 31473897)
- the compound results in decreased superoxide dismutase activity, in Cerebrum (PMID 29054015)
- the compound results in decreased superoxide dismutase activity, in Cerebellum (PMID 29054015)
- the compound results in decreased superoxide dismutase activity, in Brain Stem (PMID 29054015)
- the compound results in decreased superoxide dismutase activity, in Heart (PMID 29035754)
- the compound results in decreased superoxide dismutase activity, in Muscle, Skeletal (PMID 30096535)
- the compound results in decreased superoxide dismutase activity, in Thymus Gland (PMID 30543957)
- the compound results in decreased superoxide dismutase activity, in Rectum (PMID 31473897)
- Copper Sulfate promotes the reaction [the compound results in decreased superoxide dismutase activity], in Rectum (PMID 31473897)
- [the compound co-treated with Copper Sulfate] results in decreased vacuole organization, in Thymus Gland (PMID 30543957)
- the compound results in decreased vacuole organization, in Thymus Gland (PMID 30543957)
- the compound results in increased vacuole organization, in Heart, Mitochondria (PMID 29035754)
- the compound results in increased vacuole organization, in Kidney, Cell Nucleus (PMID 30516227)
- the compound results in increased vacuole organization, in Kidney, Mitochondria (PMID 30516227)

Compound: Arsenic Trioxide (MeSH D000077237)
